MNXR176606: 2-hydroxy-6-oxo-nona-2,4-dienoate hydrolase

Reaction: 2-keto-4-pentenoate + H(+) + butanoate = (2Z,4Z)-2-hydroxy-6-oxonona-2,4-dienoic acid + H2O
Mass and charge balanced.
Compounds:
- 2-keto-4-pentenoate (MNXM1364413; seedM:cpd27712), C5H5O3, charge -1, SMILES C=CCC(=O)C(=O)[O-]
- H(+) (MNXM1; mnx:PROTON), H, charge 1, SMILES [H+]
- butanoate (MNXM458; chebi:17968), C4H7O2, charge -1, SMILES CCCC(=O)[O-]
- (2Z,4Z)-2-hydroxy-6-oxonona-2,4-dienoic acid (MNXM1368674; seedM:cpd24202), C9H11O4, charge -1, SMILES CCCC(=O)CC=CC(=O)C(=O)[O-]
- H2O (WATER; mnx:WATER), H2O, charge 0, SMILES [H]O[H]
EC numbers: 3.7.1.-

The same reaction in each source database:
- ModelSEED rxn23428 (2-hydroxy-6-oxo-nona-2,4-dienoate hydrolase; RXN-13157.c): H2O + (2Z,4Z)-2-hydroxy-6-oxonona-2,4-dienoic acid = H+ + Butyrate + 2-keto-4-pentenoate
